Reaction: 2 H(+) + (11Z)-tetradecenol + 2 NADP(+) + CoA = cis-tetradec-11-enoyl-CoA + 2 NADPH
Mass and charge balanced.

The same reaction in each source database:
- MetaCyc: (11Z)-tetradecenoyl-CoA + 2 NADPH + 2 H+ => (11Z)-tetradecenol + coenzyme A + 2 NADP+
- ModelSEED: 2 NADPH + 2 H+ + (11Z)-Tetradecenoyl-CoA = 2 NADP + CoA + (11Z)-tetradec-11-enol

Names: alcohol-forming fatty acyl-CoA reductase (NADPH)
EC numbers: 1.2.1.84 (alcohol-forming fatty acyl-CoA reductase (NADPH))
Source identifiers: MetaCyc RXN-16551, ModelSEED rxn42975
MetaNetX MNXR120184
